Increase, mucosal blood flow
Key event 1374, AOP-Wiki

Level of organisation: Tissue
Upstream events: Activation, PTGS-1 (Prostaglandin-endoperoxide synthase 1)
Downstream events: Activate, mucosal defense

Part of:
- Gastric ulcer formation (AOP 217, as key event)